Human-GEM: Omega-3 fatty acid metabolism
Organism: Homo sapiens
78 reactions and 55 genes.

- H+ + linolenoyl-CoA + NADPH + O2 → (6Z,9Z,12Z,15Z)-octadecatetraenoyl-CoA + 2 H2O + NADP+ in the cytosol. fatty acid desaturase (linolenoyl-CoA) (EC 1.14.19.-), encoded by FADS2.
- (6Z,9Z,12Z,15Z)-octadecatetraenoyl-CoA + H+ + malonyl-CoA → 3-keto-eicosa-8,11,14,17-all-cis-tetraenoyl-CoA + CO2 + CoA in the cytosol. very-long-chain 3-oxoacyl-CoA synthase ((6Z,9Z,12Z,15Z)-octadecatetraenoyl-CoA) (EC 2.3.1.199), encoded by ELOVL5 or ELOVL1 or ELOVL4 or ELOVL3 or ELOVL7 or ELOVL6 or ELOVL2. PMID 10970790.
- 3-keto-eicosa-8,11,14,17-all-cis-tetraenoyl-CoA + H+ + NADPH → 3(S)-hydroxy-all-cis-8,11,14,17-eicosatetraenoyl-CoA + NADP+ in the cytosol. hydroxysteroid 17-beta dehydrogenase (3-keto-eicosa-8,11,14,17-all-cis-tetraenoyl-CoA) (EC 1.1.1.330), encoded by HSD17B12. PMID 10970790.
- 3(S)-hydroxy-all-cis-8,11,14,17-eicosatetraenoyl-CoA → eicosa-(2E,8Z,11Z,14Z,17Z)-pentaenoyl-CoA + H2O in the cytosol. very-long-chain (3R)-3-hydroxyacyl-CoA dehydratase (3(S)-hydroxy-all-cis-8,11,14,17-eicosatetraenoyl-CoA) (EC 4.2.1.134), encoded by HACD3 or HACD1 or HACD4 or HACD2. PMID 10970790.
- eicosa-(2E,8Z,11Z,14Z,17Z)-pentaenoyl-CoA + H+ + NADPH → (8Z,11Z,14Z,17Z)-eicosatetraenoyl-CoA + NADP+ in the cytosol. very-long-chain enoyl-CoA reductase (eicosa-(2E,8Z,11Z,14Z,17Z)-pentaenoyl-CoA) (EC 1.3.1.93), encoded by TECR or TECRL. PMID 10970790.
- (8Z,11Z,14Z,17Z)-eicosatetraenoyl-CoA + H+ + NADPH + O2 → (5Z,8Z,11Z,14Z,17Z)-eicosapentaenoyl-CoA + 2 H2O + NADP+ in the cytosol. fatty acid desaturase ((8Z,11Z,14Z,17Z)-eicosatetraenoyl-CoA) (EC 1.14.19.-), encoded by FADS1.
- (5Z,8Z,11Z,14Z,17Z)-eicosapentaenoyl-CoA + H+ + malonyl-CoA → 3-oxo-docosa-7,10,13,16,19-all-cis-pentaenoyl-CoA + CO2 + CoA in the cytosol. ELOVL fatty acid elongase ((5Z,8Z,11Z,14Z,17Z)-eicosapentaenoyl-CoA) (EC 2.3.1.199), encoded by ELOVL5 or ELOVL1 or ELOVL4 or ELOVL3 or ELOVL7 or ELOVL6 or ELOVL2. PMID 10970790.
- 3-oxo-docosa-7,10,13,16,19-all-cis-pentaenoyl-CoA + H+ + NADPH → 3(S)-hydroxy-docosa-7,10,13,16,19-all-cis-pentaenoyl-CoA + NADP+ in the cytosol. hydroxysteroid 17-beta dehydrogenase (3-oxo-docosa-7,10,13,16,19-all-cis-pentaenoyl-CoA) (EC 1.1.1.330), encoded by HSD17B12. PMID 10970790.
- 3(S)-hydroxy-docosa-7,10,13,16,19-all-cis-pentaenoyl-CoA → 2-trans-7,10,13,16,19-all-cis-docosahexaenoyl-CoA + H2O in the cytosol. very-long-chain (3R)-3-hydroxyacyl-CoA dehydratase (3(S)-hydroxy-docosa-7,10,13,16,19-all-cis-pentaenoyl-CoA) (EC 4.2.1.134), encoded by HACD3 or HACD1 or HACD4 or HACD2. PMID 10970790.
- 2-trans-7,10,13,16,19-all-cis-docosahexaenoyl-CoA + H+ + NADPH → (7Z,10Z,13Z,16Z,19Z)-docosapentaenoyl-CoA + NADP+ in the cytosol. very-long-chain enoyl-CoA reductase (2-trans-7,10,13,16,19-all-cis-docosahexaenoyl-CoA) (EC 1.3.1.93), encoded by TECR or TECRL. PMID 10970790.
- (7Z,10Z,13Z,16Z,19Z)-docosapentaenoyl-CoA + H+ + NADPH + O2 → (4Z,7Z,10Z,13Z,16Z,19Z)-docosahexaenoyl-CoA + 2 H2O + NADP+ in the cytosol. (7Z,10Z,13Z,16Z,19Z)-docosapentaenoyl-CoA desaturation, no gene assigned.
- (7Z,10Z,13Z,16Z,19Z)-docosapentaenoyl-CoA + H+ + malonyl-CoA → 3-oxo-tetracosa-9,12,15,18,21-all-cis-pentaenoyl-CoA + CO2 + CoA in the cytosol. ELOVL fatty acid elongase ((7Z,10Z,13Z,16Z,19Z)-docosapentaenoyl-CoA) (EC 2.3.1.199), encoded by ELOVL5 or ELOVL1 or ELOVL4 or ELOVL3 or ELOVL7 or ELOVL6 or ELOVL2. PMID 10970790.
- 3-oxo-tetracosa-9,12,15,18,21-all-cis-pentaenoyl-CoA + H+ + NADPH → 3(S)-hydroxy-tetracosa-9,12,15,18,21-all-cis-pentaenoyl-CoA + NADP+ in the cytosol. hydroxysteroid 17-beta dehydrogenase (3-oxo-tetracosa-9,12,15,18,21-all-cis-pentaenoyl-CoA) (EC 1.1.1.330), encoded by HSD17B12. PMID 10970790.
- 3(S)-hydroxy-tetracosa-9,12,15,18,21-all-cis-pentaenoyl-CoA → 2-trans-9,12,15,18,21-all-cis-tetracosahexaenoyl-CoA + H2O in the cytosol. very-long-chain (3R)-3-hydroxyacyl-CoA dehydratase (3(S)-hydroxy-tetracosa-9,12,15,18,21-all-cis-pentaenoyl-CoA) (EC 4.2.1.134), encoded by HACD3 or HACD1 or HACD4 or HACD2. PMID 10970790.
- 2-trans-9,12,15,18,21-all-cis-tetracosahexaenoyl-CoA + H+ + NADPH → (9Z,12Z,15Z,18Z,21Z)-tetracosapentaenoyl-CoA + NADP+ in the cytosol. very-long-chain enoyl-CoA reductase (2-trans-9,12,15,18,21-all-cis-tetracosahexaenoyl-CoA) (EC 1.3.1.93), encoded by TECR or TECRL. PMID 10970790.
- (9Z,12Z,15Z,18Z,21Z)-tetracosapentaenoyl-CoA + H+ + NADH + O2 → (6Z,9Z,12Z,15Z,18Z,21Z)-tetracosahexaenoyl-CoA + 2 H2O + NAD+ in the cytosol. acyl-CoA 6-desaturase ((9Z,12Z,15Z,18Z,21Z)-tetracosapentaenoyl-CoA) (EC 1.14.19.3), encoded by FADS2.
- (8Z,11Z,14Z,17Z)-eicosatetraenoyl-CoA + H+ + malonyl-CoA → 3-oxo-docosa-10,13,16,19-all-cis-tetraenoyl-CoA + CO2 + CoA in the cytosol. very-long-chain 3-oxoacyl-CoA synthase ((8Z,11Z,14Z,17Z)-eicosatetraenoyl-CoA) (EC 2.3.1.199), encoded by ELOVL5 or ELOVL1 or ELOVL4 or ELOVL3 or ELOVL7 or ELOVL6 or ELOVL2. PMID 10970790.
- 3-oxo-docosa-10,13,16,19-all-cis-tetraenoyl-CoA + H+ + NADPH → 3(S)-hydroxy-docosa-10,13,16,19-all-cis-tetraenoyl-CoA + NADP+ in the cytosol. hydroxysteroid 17-beta dehydrogenase (3-oxo-docosa-10,13,16,19-all-cis-tetraenoyl-CoA) (EC 1.1.1.330), encoded by HSD17B12. PMID 10970790.
- 3(S)-hydroxy-docosa-10,13,16,19-all-cis-tetraenoyl-CoA → H2O + trans,cis,cis,cis,cis-2,10,13,16,19-docosapentaenoyl-CoA in the cytosol. very-long-chain (3R)-3-hydroxyacyl-CoA dehydratase (3(S)-hydroxy-docosa-10,13,16,19-all-cis-tetraenoyl-CoA) (EC 4.2.1.134), encoded by HACD3 or HACD1 or HACD4 or HACD2. PMID 10970790.
- H+ + NADPH + trans,cis,cis,cis,cis-2,10,13,16,19-docosapentaenoyl-CoA → 10,13,16,19-docosatetraenoyl-CoA + NADP+ in the cytosol. very-long-chain enoyl-CoA reductase (trans,cis,cis,cis,cis-2,10,13,16,19-docosapentaenoyl-CoA) (EC 1.3.1.93), encoded by TECR or TECRL. PMID 10970790.
- 10,13,16,19-docosatetraenoyl-CoA + H+ + malonyl-CoA → 3-oxo-tetracosa-12,15,18,21-all-cis-tetraenoyl-CoA + CO2 + CoA in the cytosol. very-long-chain 3-oxoacyl-CoA synthase (10,13,16,19-docosatetraenoyl-CoA) (EC 2.3.1.199), encoded by ELOVL5 or ELOVL1 or ELOVL4 or ELOVL3 or ELOVL7 or ELOVL6 or ELOVL2. PMID 10970790.
- 3-oxo-tetracosa-12,15,18,21-all-cis-tetraenoyl-CoA + H+ + NADPH → 3(S)-hydroxy-tetracosa-12,15,18,21-all-cis-tetraenoyl-CoA + NADP+ in the cytosol. hydroxysteroid 17-beta dehydrogenase (3-oxo-tetracosa-12,15,18,21-all-cis-tetraenoyl-CoA) (EC 1.1.1.330), encoded by HSD17B12. PMID 10970790.
- 3(S)-hydroxy-tetracosa-12,15,18,21-all-cis-tetraenoyl-CoA → H2O + trans,cis,cis,cis,cis-2,12,15,18,21-tetracosapentaenoyl-CoA in the cytosol. very-long-chain (3R)-3-hydroxyacyl-CoA dehydratase (3(S)-hydroxy-tetracosa-12,15,18,21-all-cis-tetraenoyl-CoA) (EC 4.2.1.134), encoded by HACD3 or HACD1 or HACD4 or HACD2. PMID 10970790.
- H+ + NADPH + trans,cis,cis,cis,cis-2,12,15,18,21-tetracosapentaenoyl-CoA → 12,15,18,21-tetracosatetraenoyl-CoA + NADP+ in the cytosol. very-long-chain enoyl-CoA reductase (trans,cis,cis,cis,cis-2,12,15,18,21-tetracosapentaenoyl-CoA) (EC 1.3.1.93), encoded by TECR or TECRL. PMID 10970790.
- (6Z,9Z,12Z,15Z,18Z,21Z)-tetracosahexaenoyl-CoA + FAD → delta2-THA-CoA + FADH2 in the peroxisome. acyl-CoA oxidase ((6Z,9Z,12Z,15Z,18Z,21Z)-tetracosahexaenoyl-CoA) (EC 1.3.3.6), encoded by ACOX3 or ACOX1. PMID 11734209.
- delta2-THA-CoA + H2O → 3-hydroxy-THA-CoA in the peroxisome. enoyl-CoA hydratase (delta2-THA-CoA) (EC 4.2.1.17), encoded by HSD17B4. PMID 11734209.
- 3-hydroxy-THA-CoA + NAD+ → 3-keto-THA-CoA + H+ + NADH in the peroxisome. 3-hydroxyacyl-CoA dehydrogenase (3-hydroxy-THA-CoA) (EC 1.1.1.35, 1.1.1.211), encoded by HSD17B4. PMID 11734209.
- 3-keto-THA-CoA + CoA → (4Z,7Z,10Z,13Z,16Z,19Z)-docosahexaenoyl-CoA + acetyl-CoA in the peroxisome. (4Z,7Z,10Z,13Z,16Z,19Z)-docosahexaenoyl-CoA:acetyl-CoA C-acyltransferase (EC 2.3.1.16), encoded by ACAA1 or SCP2. PMID 11734209.
- H+ + linolenoyl-CoA + malonyl-CoA → 3-oxoeicosa-cis,cis,cis-11,14,17-trienoyl-CoA + CO2 + CoA in the cytosol. very-long-chain 3-oxoacyl-CoA synthase (linolenoyl-CoA) (EC 2.3.1.199), encoded by ELOVL5 or ELOVL1 or ELOVL4 or ELOVL3 or ELOVL7 or ELOVL6 or ELOVL2. PMID 10970790.
- 3-oxoeicosa-cis,cis,cis-11,14,17-trienoyl-CoA + H+ + NADPH → (3S)-hydroxy-eicosa-cis,cis,cis-11,14,17-trienoyl-CoA + NADP+ in the cytosol. hydroxysteroid 17-beta dehydrogenase (3-oxoeicosa-cis,cis,cis-11,14,17-trienoyl-CoA) (EC 1.1.1.330), encoded by HSD17B12. PMID 10970790.
- (3S)-hydroxy-eicosa-cis,cis,cis-11,14,17-trienoyl-CoA → H2O + trans,cis,cis,cis-2,11,14,17-eicosatetraenoyl-CoA in the cytosol. very-long-chain (3R)-3-hydroxyacyl-CoA dehydratase ((3S)-hydroxy-eicosa-cis,cis,cis-11,14,17-trienoyl-CoA) (EC 4.2.1.134), encoded by HACD3 or HACD1 or HACD4 or HACD2. PMID 10970790.
- H+ + NADPH + trans,cis,cis,cis-2,11,14,17-eicosatetraenoyl-CoA → (11Z,14Z,17Z)-eicosatrienoyl-CoA + NADP+ in the cytosol. very-long-chain enoyl-CoA reductase (trans,cis,cis,cis-2,11,14,17-eicosatetraenoyl-CoA) (EC 1.3.1.93), encoded by TECR or TECRL. PMID 10970790.
- (11Z,14Z,17Z)-eicosatrienoyl-CoA + H+ + malonyl-CoA → 3-oxo-docosa-13,16,19-all-cis-trienoyl-CoA + CO2 + CoA in the cytosol. very-long-chain 3-oxoacyl-CoA synthase ((11Z,14Z,17Z)-eicosatrienoyl-CoA) (EC 2.3.1.199), encoded by ELOVL5 or ELOVL1 or ELOVL4 or ELOVL3 or ELOVL7 or ELOVL6 or ELOVL2. PMID 10970790.
- 3-oxo-docosa-13,16,19-all-cis-trienoyl-CoA + H+ + NADPH → 3(S)-hydroxy-docosa-13,16,19-all-cis-trienoyl-CoA + NADP+ in the cytosol. hydroxysteroid 17-beta dehydrogenase (3-oxo-docosa-13,16,19-all-cis-trienoyl-CoA) (EC 1.1.1.330), encoded by HSD17B12. PMID 10970790.
- 3(S)-hydroxy-docosa-13,16,19-all-cis-trienoyl-CoA → H2O + trans,cis,cis,cis-2,13,16,19-docosatetraenoyl-CoA in the cytosol. very-long-chain (3R)-3-hydroxyacyl-CoA dehydratase (3(S)-hydroxy-docosa-13,16,19-all-cis-trienoyl-CoA) (EC 4.2.1.134), encoded by HACD3 or HACD1 or HACD4 or HACD2. PMID 10970790.
- H+ + NADPH + trans,cis,cis,cis-2,13,16,19-docosatetraenoyl-CoA → 13,16,19-docosatrienoyl-CoA + NADP+ in the cytosol. very-long-chain enoyl-CoA reductase (trans,cis,cis,cis-2,13,16,19-docosatetraenoyl-CoA) (EC 1.3.1.93), encoded by TECR or TECRL. PMID 10970790.
- EPA + O2 → 5(S)-HpEPE in the cytosol. arachidonate 5-lipoxygenase (EPA) (EC 1.13.11.34), encoded by ALOX5. PMID 10617998.
- 5(S)-HEPE + H2O ⇌ 5(S)-HpEPE + 2 H+ in the cytosol. 5(S)-HEPE hydrolysis, no gene assigned. PMID 6330066.
- 5(S)-HpEPE ⇌ H2O + leukotriene A5 in the cytosol. 5(S)-HpEPE to leukotriene A5 conversion, no gene assigned. PMID 8847485.
- H2O + leukotriene A5 → 5,12-dihydroxy-(6E)-LTB5 in the cytosol. leukotriene A5 hydrolysis, no gene assigned. PMID 8847485.
- H2O + leukotriene A5 ⇌ leukotriene B5 in the cytosol. leukotriene A4 hydrolase (leukotriene A5) (EC 3.3.2.6), encoded by LTA4H. PMID 6330066, 6096400.
- H+ + leukotriene B5 + NADPH + O2 → 20-hydroxy-LTB5 + H2O + NADP+ in the cytosol. leukotriene-B4 20-monooxygenase (leukotriene B5) (EC 1.14.14.94), encoded by CYP4F11 or CYP4F22 or CYP4F2 or CYP4F8 or CYP4F3. PMID 8847485.
- GSH + leukotriene A5 ⇌ leukotriene C5 in the cytosol. leukotriene C4 synthase (GSH) (EC 4.4.1.20), encoded by LTC4S. PMID 6096400, 6330066.
- H2O + leukotriene C5 ⇌ glutamate + leukotriene D5 in the cytosol. gamma-glutamyltransferase (leukotriene C5) (EC 2.3.2.2), encoded by GGT5 or GGT1 or GGTLC2 or GGT7 or GGT6 or GGTLC3. PMID 6096400, 6330066.
- 5(S)-HEPE + NADP+ ⇌ 5-oxo-EPE + H+ + NADPH in the cytosol. carbonyl reductase (NADPH) (5(S)-HEPE) (EC 1.1.1.184), encoded by DHRS4 or CBR1 or CBR3. PMID 8847485.
- 5(S)-HEPE + NADP+ ⇌ 5-oxo-EPE + H+ + NADPH in the peroxisome. carbonyl reductase (NADPH) (5(S)-HEPE) (EC 1.1.1.184), encoded by DHRS4 or CBR1 or CBR3. PMID 8847485.
- H+ + leukotriene B5 + NADPH + O2 → 20-hydroxy-LTB5 + H2O + NADP+ in the endoplasmic reticulum. leukotriene-B4 20-monooxygenase (leukotriene B5) (EC 1.14.14.94), encoded by CYP4F11 or CYP4F22 or CYP4F2 or CYP4F8 or CYP4F3. PMID 8847485.
- EPA + O2 → 15(R)-HpEPE in the cytosol. prostaglandin-endoperoxide synthase (EPA to 15(R)-HpEPE) (EC 1.14.99.1), encoded by PTGS2 or PTGS1. PMID 11034610.
- 15(R)-HpEPE → 15(S)-HpEPE in the cytosol. 15(R)-HpEPE to 15(S)-HpEPE conversion, no gene assigned.
- 15(S)-HpEPE + 2 GSH → 15(S)-HEPE + GSSG + H2O in the cytosol. glutathione peroxidase (15(S)-HpEPE) (EC 1.11.1.9), encoded by GPX7 or PRDX6 or GPX8 or GPX4 or GPX2 or GPX6 or GPX3 or GPX5 or GPX1. PMID 11034610. Written as the reduction of the hydroperoxide by glutathione peroxidases, as MAR00960.
- 15(R)-HEPE + H2O ⇌ 15(R)-HpEPE + 2 H+ in the cytosol. 15(R)-HEPE hydrolysis, no gene assigned.
- 15(R)-HEPE + O2 → 5(S),6(S)-epoxy-15(R)-HEPE + H2O in the cytosol. arachidonate 5-lipoxygenase (15(R)-HEPE) (EC 1.13.11.34), encoded by ALOX5.
- 5(S),6(S)-epoxy-15(R)-HEPE + H2O → 15-epi-lipoxin B5 in the cytosol. microsomal epoxide hydrolase (5(S),6(S)-epoxy-15(R)-HEPE to 15-epi-lipoxin B5) (EC 3.3.2.9, 3.3.2.10), encoded by EPHX2 or EPHX1. PMID 11034610.
- 5(S),6(S)-epoxy-15(R)-HEPE + H2O → 15-epi-lipoxin A5 in the cytosol. microsomal epoxide hydrolase (5(S),6(S)-epoxy-15(R)-HEPE to 15-epi-lipoxin A5) (EC 3.3.2.9, 3.3.2.10), encoded by EPHX2 or EPHX1. PMID 11034610.
- EPA + O2 → 5(S)-HpEPE in the nucleus. arachidonate 5-lipoxygenase (EPA) (EC 1.13.11.34), encoded by ALOX5. PMID 10617998.
- EPA + O2 → 15(R)-HpEPE in the nucleus. prostaglandin-endoperoxide synthase (EPA to 15(R)-HpEPE) (EC 1.14.99.1), encoded by PTGS2 or PTGS1. PMID 11034610.
- 15(R)-HEPE + H2O ⇌ 15(R)-HpEPE + 2 H+ in the nucleus. 15(R)-HEPE hydrolysis, no gene assigned.
- 15(R)-HEPE + O2 → 5(S),6(S)-epoxy-15(R)-HEPE + H2O in the nucleus. arachidonate 5-lipoxygenase (15(R)-HEPE) (EC 1.13.11.34), encoded by ALOX5. PMID 11034610.
- EPA + O2 → 15(R)-HpEPE in the endoplasmic reticulum. prostaglandin-endoperoxide synthase (EPA to 15(R)-HpEPE) (EC 1.14.99.1), encoded by PTGS2 or PTGS1. PMID 11034610.
- 15(R)-HEPE + H2O ⇌ 15(R)-HpEPE + 2 H+ in the endoplasmic reticulum. 15(R)-HEPE hydrolysis, no gene assigned.
- 15(R)-HEPE + O2 → 5(S),6(S)-epoxy-15(R)-HEPE + H2O in the endoplasmic reticulum. arachidonate 5-lipoxygenase (15(R)-HEPE) (EC 1.13.11.34), encoded by ALOX5. PMID 11034610.
- 5(S),6(S)-epoxy-15(R)-HEPE + H2O → 15-epi-lipoxin A5 in the endoplasmic reticulum. microsomal epoxide hydrolase (5(S),6(S)-epoxy-15(R)-HEPE to 15-epi-lipoxin A5) (EC 3.3.2.9, 3.3.2.10), encoded by EPHX2 or EPHX1. PMID 11034610.
- 5(S),6(S)-epoxy-15(R)-HEPE + H2O → 15-epi-lipoxin B5 in the endoplasmic reticulum. microsomal epoxide hydrolase (5(S),6(S)-epoxy-15(R)-HEPE to 15-epi-lipoxin B5) (EC 3.3.2.9, 3.3.2.10), encoded by EPHX2 or EPHX1. PMID 11034610.
- EPA + O2 → 15(R)-HpEPE in the peroxisome. prostaglandin-endoperoxide synthase (EPA to 15(R)-HpEPE) (EC 1.14.99.1), encoded by PTGS2 or PTGS1. PMID 11034610.
- 15(R)-HEPE + H2O ⇌ 15(R)-HpEPE + 2 H+ in the peroxisome. 15(R)-HEPE hydrolysis, no gene assigned.
- 15(R)-HEPE + O2 → 5(S),6(S)-epoxy-15(R)-HEPE + H2O in the peroxisome. arachidonate 5-lipoxygenase (15(R)-HEPE) (EC 1.13.11.34), encoded by ALOX5.
- 5(S),6(S)-epoxy-15(R)-HEPE + H2O → 15-epi-lipoxin A5 in the peroxisome. microsomal epoxide hydrolase (5(S),6(S)-epoxy-15(R)-HEPE to 15-epi-lipoxin A5) (EC 3.3.2.9, 3.3.2.10), encoded by EPHX2 or EPHX1. PMID 11034610.
- 5(S),6(S)-epoxy-15(R)-HEPE + H2O → 15-epi-lipoxin B5 in the peroxisome. microsomal epoxide hydrolase (5(S),6(S)-epoxy-15(R)-HEPE to 15-epi-lipoxin B5) (EC 3.3.2.9, 3.3.2.10), encoded by EPHX2 or EPHX1. PMID 11034610.
- EPA + H+ + NADPH + 2 O2 → H2O + NADP+ + PGH3 in the cytosol. prostaglandin-endoperoxide synthase (EPA to PGH3) (EC 1.14.99.1), encoded by PTGS2 or PTGS1 or TBCB.
- PGH3 ⇌ prostaglandin E3 in the cytosol. prostaglandin-E synthase (PGH3) (EC 5.3.99.3), encoded by PTGES3 or PTGES2 or PTGES. PMID 12234478.
- EPA + H+ + NADPH + 2 O2 → H2O + NADP+ + PGH3 in the nucleus. prostaglandin-endoperoxide synthase (EPA to PGH3) (EC 1.14.99.1), encoded by PTGS2 or PTGS1 or TBCB.
- PGH3 ⇌ prostaglandin E3 in the nucleus. prostaglandin-E synthase (PGH3) (EC 5.3.99.3), encoded by PTGES3 or PTGES2 or PTGES. PMID 12234478.
- (18R)-HEPE + O2 → 5,6-epoxy,(18R)-HEPE + H2O in the cytosol. arachidonate 5-lipoxygenase ((18R)-HEPE) (EC 1.13.11.34), encoded by ALOX5. PMID 11034610.
- 5,12,18R-TriHEPE ⇌ 5,6-epoxy,(18R)-HEPE + H2O in the cytosol. 5,12,18R-TriHEPE to 5,6-epoxy,(18R)-HEPE conversion, no gene assigned. PMID 11034610.
- (7Z,10Z,13Z,16Z,19Z)-docosapentaenoyl-CoA + H+ + malonyl-CoA → 3-oxo-tetracosa-9,12,15,18,21-all-cis-pentaenoyl-CoA + CO2 + CoA in the endoplasmic reticulum. very-long-chain 3-oxoacyl-CoA synthase ((7Z,10Z,13Z,16Z,19Z)-docosapentaenoyl-CoA) (EC 2.3.1.199), encoded by ELOVL2. PMID 12371743.
- 3-oxo-tetracosa-9,12,15,18,21-all-cis-pentaenoyl-CoA + H+ + NADPH → 3(S)-hydroxy-tetracosa-9,12,15,18,21-all-cis-pentaenoyl-CoA + NADP+ in the endoplasmic reticulum. very-long-chain 3-oxoacyl-CoA reductase (3-oxo-tetracosa-9,12,15,18,21-all-cis-pentaenoyl-CoA) (EC 1.1.1.330), encoded by HSD17B12. PMID 12482854.
- 3(S)-hydroxy-tetracosa-9,12,15,18,21-all-cis-pentaenoyl-CoA → 2-trans-9,12,15,18,21-all-cis-tetracosahexaenoyl-CoA + H2O in the endoplasmic reticulum. very-long-chain (3R)-3-hydroxyacyl-CoA dehydratase (3(S)-hydroxy-tetracosa-9,12,15,18,21-all-cis-pentaenoyl-CoA) (EC 4.2.1.134), encoded by HACD1 or HACD2 or HACD3 or HACD4. PMID 18554506.
- 2-trans-9,12,15,18,21-all-cis-tetracosahexaenoyl-CoA + H+ + NADPH → (9Z,12Z,15Z,18Z,21Z)-tetracosapentaenoyl-CoA + NADP+ in the endoplasmic reticulum. very-long-chain enoyl-CoA reductase (2-trans-9,12,15,18,21-all-cis-tetracosahexaenoyl-CoA) (EC 1.3.1.93), encoded by TECR. PMID 12482854.